Pathway: molybdopterin biosynthesis
Organism: Mycolicibacterium smegmatis (strain ATCC 700084 / mc(2)155) (Mycobacterium smegmatis)

Class: Cofactor biosynthesis

Member: GTP 3',8-cyclase, gene moaA (MSMEG_5698), UniProt A0R443, EC 4.1.99.22
  GTP + AH2 + S-adenosyl-L-methionine = (8S)-3',8-cyclo-7,8-dihydroguanosine 5'-triphosphate + 5'-deoxyadenosine + L-methionine + A + H(+) [RHEA:49576]
  Cofactors: [4Fe-4S] cluster
  Function: Catalyzes the cyclization of GTP to (8S)-3',8-cyclo-7,8-dihydroguanosine 5'-triphosphate.
  Evidence for the pathway: by sequence model
